Gene list: DOHMANN_DNA-DAMAGE_CSN-MUTANT_DIFF
Species: Arabidopsis thaliana
Database: PlantGSEA
Description: Differentially expressed in response to DNA damage and their expression in csn mutants (Table S2 PubmedID:18434413)
Collection: Literature

Genes (12):
PARP1 XRCC2 PARP2 TIL1 RAD51D ATRAD17 RPA70C AT4G19130 BRCA1 AT1G49980 RecQl3 RAD51
